Reaction: 2 H(+) (MNXM1) + cis-3,4-dehydroadipyl-CoA (MNXM2649) + NADPH (MNXM738702) = (3Z)-6-oxohex-3-enoyl-CoA (MNXM2507) + NADP(+) (MNXM5) + H2O (WATER)
Mass and charge balanced.

The same reaction in each source database:
- KEGG: 3,4-Didehydroadipyl-CoA semialdehyde + NADP+ + H2O <=> 3,4-Didehydroadipyl-CoA + NADPH + H+
- MetaCyc: cis-3,4-dehydroadipyl-CoA semialdehyde + NADP+ + H2O => cis-3,4-dehydroadipyl-CoA + NADPH + 2 H+
- Rhea: (3Z)-6-oxohex-3-enoyl-CoA + NADP(+) + H2O = cis-3,4-dehydroadipyl-CoA + NADPH + 2 H(+)
- ModelSEED: H2O + NADP + 3,4-Didehydroadipyl-CoA semialdehyde = NADPH + 2 H+ + 3,4-Didehydroadipyl-CoA
- ModelSEED: H2O + NADP + 3,4-dehydroadipyl-CoA semialdehyde = NADPH + 2 H+ + 3,4-Didehydroadipyl-CoA

Names: 3,4-didehydroadipyl-CoA semialdehyde:NADP+ oxidoreductase; R09554; 3,4-dehydroadipyl-CoA semialdehyde dehydrogenase (NADP+); 3,4-dehydroadipyl-CoA semialdehyde dehydrogenase; BoxD; RXN-11053.c; 3,4-dehydroadipyl-CoA semialdehyde dehydrogenase (NADP(+))
EC numbers: 1.2.1.77 (3,4-dehydroadipyl-CoA semialdehyde dehydrogenase (NADP(+)))
Source identifiers: KEGG R09554, MetaCyc RXN-11053, Rhea 25391, ModelSEED rxn16398, ModelSEED rxn21354
MetaNetX MNXR112973
